rtn4b (ZFIN:ZDB-GENE-030710-2)
Organism: Danio rerio
Type: Gene Ontology causal activity model

Annotated activities:
- rtn4b acts causally upstream of or within brain development [mutant phenotype: PMID 24755266]
- rtn4b acts causally upstream of or within oculomotor nerve development [mutant phenotype: PMID 24755266]
- rtn4b acts causally upstream of or within embryonic viscerocranium morphogenesis [mutant phenotype: PMID 24755266]
- rtn4b acts causally upstream of or within peripheral nervous system development [mutant phenotype: PMID 24755266]
- rtn4b acts causally upstream of or within axon regeneration [mutant phenotype: PMID 25888884]
- rtn4b acts causally upstream of or within motor neuron axon guidance [mutant phenotype: PMID 24755266]
- rtn4b acts causally upstream of or within camera-type eye development [mutant phenotype: PMID 24755266]
- rtn4b acts causally upstream of or within neuromast development [mutant phenotype: PMID 24755266]
- rtn4b acts causally upstream of or within central nervous system development [mutant phenotype: PMID 24755266]
- rtn4b acts causally upstream of or within optic nerve development [mutant phenotype: PMID 24755266]
- rtn4b acts causally upstream of or within trochlear nerve development [mutant phenotype: PMID 24755266]
- rtn4b acts causally upstream of or within forebrain development [mutant phenotype: PMID 24755266]